# IolR regulon

Organism: Nakamurella multipartita DSM 44233
Source: RegPrecise 3
Regulator type: Transcription factor
Size: 15 genes in 7 operons
Method: comparative genomics reconstruction; positions are relative to the first gene's start codon

Regulated operons:
Operon iolY
  Site: ATGATGTCAGGACATTTG at -60 (score 4.6)
  iolY (Namu_5196): Inositol 2-dehydrogenase
Operon iolTA-iolTB-iolTC-iolG
  Site: AGAATGTCAGAACAAAGT at -348 (score 5.1)
  iolTA (Namu_4537): Inositol ABC transport system sugar-binding protein
  iolTB (Namu_4536): Inositol ABC transport system permease protein
  iolTC (Namu_4535): Inositol ABC transport system ATP-binding protein
  iolG (Namu_4534): Myo-inositol 2-dehydrogenase (EC 1.1.1.18)
Operon iolG4
  Site: AGTTTGTCTTGACAAGTG at -74 (score 4.9)
  iolG4 (Namu_1848): Inositol 2-dehydrogenase
Operon iolG2-iolE
  Site: ACTTTGTCAGGACAAGCT at -57 (score 5.3)
  iolG2 (Namu_3353): Myo-inositol 2-dehydrogenase 1 (EC 1.1.1.18)
  iolE (Namu_3352): Inosose dehydratase (EC 4.2.1.44)
Operon iolC-iolJ-iolB-iolD-iolA
  Site: TATATGTCCTATCAAAGT at -143 (score 4.2)
  iolC (Namu_4542): 5-keto-2-deoxygluconokinase (EC 2.7.1.92)
  iolJ (Namu_4541): 5-keto-2-deoxy-D-gluconate-6 phosphate aldolase (EC 4.1.2.29)
  iolB (Namu_4540): 5-deoxy-glucuronate isomerase (EC 5.3.1.-)
  iolD (Namu_4539): Epi-inositol hydrolase (EC 3.7.1.-)
  iolA (Namu_4538): Methylmalonate-semialdehyde dehydrogenase (EC 1.2.1.27)
Operon iolR2
  Site: AGCTTGTCCTGACAAAGT at -121 (score 5.3)
  iolR2 (Namu_3354): Transcriptional regulator for inositol utilization, LacI family
Operon iolR3
  Site: ACTTTGATAGGACATATA at -79 (score 4.2)
  iolR3 (Namu_4543): Inositol utilization transcriptional regulator, GntR family

Biological process: Inositol utilization
Regulator family: GntR/Others
Regulator locus tag: Namu_4543
Regulog: IolR - Frankineae/Propionibacterineae/Pseudonocardiaceae
